BioModels MODEL1006230116: Tran2009_CardiacActiveForceGeneration

Publication: PMID 20338848

This a model from the article:
A metabolite-sensitive, thermodynamically constrained model of cardiac cross-bridge cycling: implications for force development during ischemia.
Tran K, Smith NP, Loiselle DS, Crampin EJ. Biophys J 2010 Jan 20;98(2):267-76 20338848 ,
Abstract:
We present a metabolically regulated model of cardiac active force generation with which we investigate the effects of ischemia on maximum force production. Our model, based on a model of cross-bridge kinetics that was developed by others, reproduces many of the observed effects of MgATP, MgADP, Pi, and H(+) on force development while retaining the force/length/Ca(2+) properties of the original model. We introduce three new parameters to account for the competitive binding of H(+) to the Ca(2+) binding site on troponin C and the binding of MgADP within the cross-bridge cycle. These parameters, along with the Pi and H(+) regulatory steps within the cross-bridge cycle, were constrained using data from the literature and validated using a range of metabolic and sinusoidal length perturbation protocols. The placement of the MgADP binding step between two strongly-bound and force-generating states leads to the emergence of an unexpected effect on the force-MgADP curve, where the trend of the relationship (positive or negative) depends on the concentrations of the other metabolites and [H(+)]. The model is used to investigate the sensitivity of maximum force production to changes in metabolite concentrations during the development of ischemia. Copyright 2010 Biophysical Society. Published by Elsevier Inc. All rights reserved.
This model was taken from the CellML repository and automatically converted to SBML.
The original model was: Tran K, Smith NP, Loiselle DS, Crampin EJ. (2009) - version=1.0
The original CellML model was created by:
Catherine Lloyd
The University of Auckland


Rules and equations
- d(Ca_sr)/dt = 1
- T_Cai = Ca_i / kdcai
- T_Casr = Ca_sr / kdcasr
- T_H1 = H_i / kdh1
- T_Hi = H_i^n / kdhi
- T_Hsr = H_i^n / kdhsr
- T_H = H_i / kdh
- a_p1 = k_p1 * ATP
- a_p2 = k_p2 * T_Cai^2 / (T_Cai^2 + T_Cai^2 * T_Hi + T_Hi * (1 + T_H1))
- a_p3 = k_p3 * T_Hsr / (T_Casr^2 * T_H + T_H + T_Hsr * (1 + T_H))
- a_m1 = k_m1 * T_Hi / (T_Cai^2 + T_Cai^2 * T_Hi + T_Hi * (1 + T_H1))
- a_m2 = k_m2 * ADP * T_Casr^2 * T_H / (T_Casr^2 * T_H + T_H + T_Hsr * (1 + T_H))
- a_m3 = k_m3 * P_i
- s1 = a_p2 * a_p3 + a_m1 * a_p3 + a_m1 * a_m2
- s2 = a_p1 * a_p3 + a_m2 * a_p1 + a_m2 * a_m3
- s3 = a_p1 * a_p2 + a_m3 * a_m1 + a_m3 * a_p2
- v_cycle = (a_p1 * a_p2 * a_p3 - a_m1 * a_m2 * a_m3) / (s1 + s2 + s3)

Parameters
k_p1 = 25900; k_p2 = 2540; k_p3 = 20.5; k_m1 = 16; k_m2 = 67200; k_m3 = 149; kdcai = 0.9; kdcasr = 2.24; kdh1 = 1.09e-05; kdhi = 0.00354; kdhsr = 1.05e-08; kdh = 7.24e-05
n = 2; Ca_i = 0.00015; Ca_sr = 0; H_i = 0.0001; ATP = 5; ADP = 0.0363; P_i = 1